MNXR167450: reaction in the MetaNetX namespace

Reaction: H(+) (MNXM1) + octadecanoate (MNXM236) + glycerol (MNXM89612) = 1-octadecanoylglycerol (MNXM730611) + H2O (WATER)
Mass and charge balanced.
Compounds:
- H(+) (MNXM1; mnx:PROTON), H, charge 1, SMILES [H+]
- octadecanoate (MNXM236; chebi:25629), C18H35O2, charge -1, SMILES CCCCCCCCCCCCCCCCCC(=O)[O-]
- glycerol (MNXM89612; chebi:17754), C3H8O3, charge 0, SMILES OCC(O)CO
- 1-octadecanoylglycerol (MNXM730611; chebi:75555), C21H42O4, charge 0, SMILES CCCCCCCCCCCCCCCCCC(=O)OCC(O)CO
- H2O (WATER; mnx:WATER), H2O, charge 0, SMILES [H]O[H]

The same reaction in each source database:
- Rhea 38363: 1-octadecanoylglycerol + H2O = octadecanoate + glycerol + H(+)
